Transport, Outer Membrane in an organism that the file does not name
Subsystem of OptFlux repository model iCyp752, a genome-scale metabolic model of an organism that the file does not name. It holds 1 reaction.
The model file names no subsystems; reactions are grouped by the subsystem or pathway that their identifiers have in BiGG, VMH, KEGG or MetaCyc, so a group may be only a fragment of its pathway.

1. Nitrogen transport via diffusion (extracellular to periplasm)
   N2 [extracellular] <=> N2 [periplasm]